Pathway figure: Contribution of monocytes and macrophages to the local tissue inflammation and cytokine storm in COVID-19: Lessons from SARS and MERS, and potential therapeutic interventions
Paper: Contribution of monocytes and macrophages to the local tissue inflammation and cytokine storm in COVID-19: Lessons from SARS and MERS, and potential therapeutic interventions. Abdollah Jafarzadeh, et al. Life Sci. 2020 Sep 15;257:118102-118102. PMC7367812, F2
Possible Homo sapiens genes, matched automatically to the figure's text: IFNK, IFNR, ACE2, TLR2, TMPRSS2, TLR3, TRADD, TRAF3, TLR8, TLR7, TRIM25, CASP10, CASP7, TRAF6, TRAF2, CASP3, MYD88, BID, ECSIT, STAT2, TBK1, IRF9, IRF7, IRF3, CXCL10, ISG15, IFITM2, ISG20

Caption: SARS-CoV-2 intracellular signaling and potential targets for immunoevasion and host cells particularly macrophages elicit a variety of antiviral immunity genes shown above.The induction of TLR2 (via S protein), TLR3, TLR7, TLR8 (via virus-derived RNA following internalization process) leads to the expression of the pro-inflammatory mediators and IFNs through induction of the transcription factors NF-κB, IRF3, and IRF7. Viral-derived RNAs activate PKR- and OAS-related anti-viral pathways. The cytoplasmic sensors such as MAD-5 and RIG-1 also recognize various types of virus-derived RNAs and signal through adaptor MAVS/ISP-1 (located on our membrane of mitochondria). SARS-CoV-2 affects the cells of the innate immune system in particular monocytes, macrophages, and dendritic cells. These cells of the innate system play a crucial role in curbing the viral replication through the induction of Type-I IFNs assisted with the complement proteins and natural immunoglobulins against viral epitopes. These cellular responses (induction of proinflammatory mediators and IFNs Type-I, III) are tightly regulated by a series of intracellular signaling pathways elicited by surface receptors like TLRs, DC-SIGN, FcRs, and ACE-2 and TMPRSS2. Upon the viral entry into the host cells (via the clathrin-dependent internalization or ACE-2 mediated internalization) the spontaneous unloading of viral RNA is a subsequent step that follows. The viral RNA triggers the activation of intracellular RNA sensors like RIG-1 and MDA-5 each operating with distinct RNA conformations. RNA sensors then interact with MAVS that initiates Type-1 IFN signaling by activating the nuclear translocation of NF-κB and IRF3. The oligomeric RIG-1-CARD assembly and the polymeric formation of MAVS act as a signalosome for conducting the viral sensing signals further, which bifurcates into the activation of TRAF-2/6 to activate IKK complex and NF-κB activation. The other branch signals through TRAF-3 and activates the TANK/IKKγ/IKKε/TBK1 complex that acts as activators of IRF-3/7. Altogether the IRF-3/7 activation along with NF-κB drives the IFN and proinflammatory gene expression with the help of CREB-binding protein/p300 and transcription factors c-Jun and ATF-2. The IFN synthesized and secreted this way acts on the distant cells (paracrine) mode for spreading anti-viral immunity and in autocrine modes to fortify the intracellular viral clearance. SARS-CoV-2, however, attenuates these signaling pathways at various interception nodes. SARS-CoV proteins like ORF-9b may attenuate this antiviral response through targeting of MAVS by seizing poly (C)-binding protein 2 (PCBP2) and the HECT domain E3 ligase AIP4 to trigger the degradation of MAVS (not shown) along with TRAF-3 and TRAF-6. While ORF6 is reported to antagonize the STAT-1 function by sequestering its nuclear import factors. SARS-ORF-3b, ORF-6, and nucleocapsid protein function to antagonize interferon production. Besides this, the host mRNA destabilizing functions of NSP-1 are also reported. However, Nsp1 protein suppresses IFN-β mRNA accumulation without inhibiting IRF3 dimerization. Similarly, SARS-CoV NSP-15 inhibits MAVS-induced apoptosis sustaining the intracellular viral presence. SARS-CoV N protein can activate AP-1 but not the NF-κB signaling pathway. SARS-CoV proteins have been shown to inhibit the JAK-STAT pathway in the infected cell that responds to the Type-I IFNs secreted from bystander/neighboring cells. STAT-1-STAT-2-heterodimers combines with the IRF-9 to form the ISGF3 complex. This complex is crucial for the activation of genes harboring ISRE in their promoter regions. Viral protein ORF-6 blocks the nuclear import of ISGF3 by reducing the available import factor KPNB1 (Kβ1). Accordingly, various types of the IFNs are secreted from viral-infected cells that may induce various anti-viral restriction factors (such as OAS, PKR, viperin tetherin, IFITM, RNase L, GTPase, TRIM, ADAR1, APOBEC, and others) following binding to their receptors. Coronavirus-derived nonstructural protein also contributes to abrogate IFN expression or IFN-related signaling pathways. SARS-CoV-derived N protein can inactivate anti-virus restriction factor TRIM25 (RING-finger E3 ubiquitin ligase that controls RIG-I ubiquitination and IFN-β production). MAVS/ISP-1-related pathways may cause apoptosis through the induction of the caspases-mitochondria-mediated pathway.
